Reaction: GTP + D-Fructose <-> GDP + D-Fructose 1-phosphate (SABIO-RK)
MetaNetX Reaction: MNXR131042

Rattus norvegicus: ketohexokinase (EC 2.7.1.3), Khk (Q02974). Source: The mechanism of guanosine triphosphate depletion in the liver after a fructose load. The role of fructokinase (PMID 2992452).
  - GTP + D-Fructose => D-Fructose 1-phosphate + GDP; tissue liver; activated by K+; rate law Michaelis-Menten; pH 7.4; concentration(D-Fructose) 0.0002 to 0.01 M, concentration(K+) 0.1 M, Km(D-Fructose) 0.00056 M, concentration(GTP) 0.006 M
  - D-Fructose + GTP => D-Fructose 1-phosphate + GDP; tissue liver; activated by K+; rate law Michaelis-Menten; pH 7.4; concentration(K+) 0.1 M, concentration(GTP) 0.0005 to 0.006 M, Km(GTP) 0.00153 ± 0.0001 M, concentration(D-Fructose) 0.002 M
  - D-Fructose + GTP => D-Fructose 1-phosphate + GDP; tissue liver; activated by K+; inhibited by ADP; rate law Inhibition; pH 7.4; concentration(K+) 0.1 M, concentration(GTP) 0.006 M, Ki(ADP) 0.00078 M, concentration(ADP) 0 to 0.002 M, concentration(D-Fructose) 0.002 M
  - D-Fructose + GTP => D-Fructose 1-phosphate + GDP; tissue liver; activated by K+; rate law Product inhibition; pH 7.4; concentration(GTP) 0.006 M, concentration(D-Fructose) 0.002 M, Ki(GDP) 0.0012 M, concentration(K+) 0.1 M